Caption: Proposed model scheme. A schematic description of the novel ODE model with highlighted extending partitions. Each partition (i.e., module) represents a linearly independent part of a particular equation. Each module has a unique semantic function. Note that some of the modules are used in more than one equation. The coloured modules represent entirely new parts of the final model and the grey modules were extended in this study. This modular feature was necessary to handle the fitting of such a complex model to the experimental data.
Paper: Computational Modelling of Metabolic Burden and Substrate Toxicity in Escherichia coli Carrying a Synthetic Metabolic Pathway. Martin Demko, et al. Microorganisms. 2019 Nov;7(11):553. PMC6921056, F4
Pathway figure: Proposed model scheme
